# zip-2, Protein ZIP-2 (Caenorhabditis elegans)

Lipid-related gene in the LIPID MAPS Proteome Database (LMP008159). Gene ID 175240. UniProt Q21148.

Synonyms: CELE_K02F3.4